KCNJ1 (Homo sapiens): relations recorded in HumanCyc
Pathway Commons derived these pairs by rule from the database's reactions. Any PMIDs belong to those reactions, and may not test the pair.

KCNJ1 catalyses a step that follows the step catalysed by SLC24A1.
KCNJ1 catalyses a step that precedes the step catalysed by SLC24A1.
KCNJ1 controls transport of the chemical potassium(1+) [PMID 9023774, 9230439, 9452476, 9831708, 10025409, 10219239 and 51 more].